Relations of Homo sapiens TDRD3 in Comparative Toxicogenomics Database, through Pathway Commons
Pathway Commons computed the links between genes from records about chemicals. Many just mean that two genes share a chemical or a treatment in the cited papers.

TDRD3 has its expression controlled by NOG [PMID 27188386].
TDRD3 is affected by (-)-epigallocatechin 3-gallate [PMID 22079256]; 5-aza-2'-deoxycytidine [PMID 23300844]; CGP 52608 [PMID 28238834]; FR900359 [PMID 37730182]; all-trans-retinoic acid [PMID 15498508, 33167477]; aristolochic acid A [PMID 33212167]; arsenite(3-) [PMID 23974009]; benzo[a]pyrene [PMID 30157460]; benzo[a]pyrene diol epoxide I [PMID 20382639]; benzo[e]pyrene [PMID 30157460]; butanal [PMID 26079696]; caffeine [PMID 35688186]; cisplatin [PMID 23300844]; coumarin [PMID 35688186]; cyclosporin A [PMID 27989131]; dicrotophos [PMID 28302478]; disodium selenite [PMID 18175754]; dorsomorphin [PMID 27188386]; doxorubicin [PMID 29803840]; formaldehyde [PMID 23649840]; methapyrilene [PMID 30157460]; methotrexate [PMID 24449571]; paracetamol [PMID 22230336, 33387578]; phenylmercury acetate [PMID 26272509, 27188386]; potassium chromate [PMID 22079256].
TDRD3 is affected by quercetin [PMID 21632981, 35688186]; ribonucleotide; tamibarotene [PMID 15498508]; valproic acid [PMID 21427059, 23179753, 24383497, 24935251, 25192806, 25979313 and 4 more].
TDRD3 is in a complex with RORA.